Organism: Arabidopsis thaliana
Source: UbiBrowser, known E3 ligase substrates

Substrates (1):
- EIN3 (Ethylene insensitive 3 family protein): PMID 22199232

E3 family: Other
E3 ubiquitin ligase: EBF2#EBF1
